Leptospirosis
KEGG disease H00355
Also called: Weil disease
Category: Bacterial infectious disease

Leptospirosis is a zoonosis, caused by pathogenic spirochetes belonging to the genus Leptospira. Many mammalian species and amphibians may act as reservoirs. Leptospira colonize the renal tubules of chronically infected reservoir animals and are shed via urine into the environment, and then usually gain entry to the host via mucosal surfaces or damaged skin. Clinical symptoms range from a self-resolving acute febrile illness to severe, sometimes fatal disease (Weil disease).

[Pathogens]
  Leptospira interrogans
  Leptospira borgpetersenii
  Leptospira santarosai
  Leptospira kmetyi
  Leptospira kirschneri
  Leptospira sp. mild_001
  Leptospira sp. severe_002

[Classification]
  Human diseases in ICD-11 classification > 01 Certain infectious or parasitic diseases > Certain zoonotic bacterial diseases > 1B91  Leptospirosis
  Genome-based classification of infectious diseases > Bacterial infections > Infections caused by spirochaetes
  Infectious diseases by law in Japan [br08406.html]

[Cross-references]
  ICD-11: 1B91
  MeSH: D007922
  MedlinePlus: 001376

[References]
  Lehmann JS et al. Leptospiral pathogenomics. Pathogens 3:280-308 (2014) doi:10.3390/pathogens3020280
  Levett PN. Leptospirosis. Clin Microbiol Rev 14:296-326 (2001) doi:10.1128/CMR.14.2.296-326.2001
  Lim VK. Leptospirosis: a re-emerging infection. Malays J Pathol 33:1-5 (2011)
